Reaction: 3-Oxo-Eicosadienoyl Coenzyme A + CO2 + CoA = malonyl-CoA + (9Z,12Z)-octadecadienoyl-CoA
Not balanced or not checked.
Compounds:
- 3-Oxo-Eicosadienoyl Coenzyme A (MNXM1092226; biggM:M00871)
- CO2 (MNXM13; chebi:16526), CO2, charge 0, SMILES O=C=O
- CoA (MNXM727276; chebi:57287), C21H32N7O16P3S, charge -4, SMILES CC(C)(COP(=O)([O-])OP(=O)([O-])OC[C@H]1O[C@@H](N2C=NC3=C2N=CN=C3N)[C@H](O)[C@@H]1OP(=O)([O-])[O-])[C@@H](O)C(=O)NCCC(=O)NCCS
- malonyl-CoA (MNXM1106093; chebi:57384), C24H33N7O19P3S, charge -5, SMILES CC(C)(COP(=O)([O-])OP(=O)([O-])OC[C@H]1O[C@@H](N2C=NC3=C2N=CN=C3N)[C@H](O)[C@@H]1OP(=O)([O-])[O-])[C@@H](O)C(=O)NCCC(=O)NCCSC(=O)CC(=O)[O-]
- (9Z,12Z)-octadecadienoyl-CoA (MNXM735506; chebi:57383), C39H62N7O17P3S, charge -4, SMILES CCCCC/C=C\C/C=C\CCCCCCCC(=O)SCCNC(=O)CCNC(=O)[C@H](O)C(C)(C)COP(=O)([O-])OP(=O)([O-])OC[C@H]1O[C@@H](N2C=NC3=C2N=CN=C3N)[C@H](O)[C@@H]1OP(=O)([O-])[O-]

The same reaction in each source database:
- BiGG: CO2 CO2 + Coenzyme A + 3-Oxo-Eicosadienoyl Coenzyme A = H+ + Malonyl CoA C24H33N7O19P3S + Linoelaidyl coenzyme A

Names: Very-Long-Chain 3-Oxoacyl Coenzyme A Synthase

Source identifiers: BiGG HMR_2361
MetaNetX MNXR158513
